cox5ab (ZFIN:ZDB-GENE-030131-5162)
GO-CAM causal activity model. Organism: Danio rerio.

Annotated activities:
- cox5ab has cytochrome-c oxidase activity [PMID 17761683]
- cox5ab acts causally upstream of or within embryonic organ development [PMID 17761683]
- cox5ab acts causally upstream of or within spinal cord motor neuron differentiation [PMID 17761683]